Gene cluster studied by experiment.
Organism: Acinetobacter baumannii
Genome: CP006768, 558112-568441
Loci: gtrOC1-pda2-gtrOC18-gtrOC19-rmlB-rmlD-rmlA-rmlC-gtrOC20-gtrOC21
Evidence: sequence homology analysis
PMID: 31396168

Genes in order:

P795_2610, 1-927 (+)
P795_2615, 995-1882 (+)
P795_2620, 1896-2705 (+): CAZyme, CE4
P795_2625, 2708-3691 (+): CAZyme, GT4
P795_2630, 3704-4756 (+)
P795_2635, 5329-5478 (+)
P795_2640, 5534-5785 (+)
P795_2645, 5853-6002 (+)
P795_2650, 6043-6201 (+)
P795_2655, 6784-6897 (+)
P795_2660, 6942-7346 (+)
P795_2665, 7482-7625 (+)
P795_2670, 7812-7976 (+)
P795_2675, 8119-9138 (-): CAZyme, GT2 + GT2_Glycos_transf_2
P795_2680, 9174-10112 (-)
P795_2685, 10112-10330 (-)

This is capsule polysaccharide,outer core capsule polysaccharide biosynthesis locus of Acinetobacter baumannii (PUL0079).